Organism: Staphylococcus aureus (strain MSSA476)

Sub-pathway: D-glyceraldehyde 3-phosphate and glycerone phosphate from D-glucose
Step 2 of 4: Glucose-6-phosphate isomerase, gene pgi (SAS0832), UniProt Q6GAW4, EC 5.3.1.9
  alpha-D-glucose 6-phosphate = beta-D-fructose 6-phosphate [RHEA:11816]
  Location: Cytoplasm
  Evidence for the pathway: by sequence model
Step 3 of 4: ATP-dependent 6-phosphofructokinase, gene pfkA (SAS1626), UniProt Q6G8M8, EC 2.7.1.11
  beta-D-fructose 6-phosphate + ATP = beta-D-fructose 1,6-bisphosphate + ADP + H(+) [RHEA:16109]
  Cofactors: Mg(2+)
  Regulation: Allosterically activated by ADP and other diphosphonucleosides, and allosterically inhibited by phosphoenolpyruvate.
  Location: Cytoplasm
  Evidence for the pathway: by sequence model
Step 4 of 4: Fructose-bisphosphate aldolase, gene fba (SAS2028), UniProt Q6G7I5, EC 4.1.2.13
  beta-D-fructose 1,6-bisphosphate = D-glyceraldehyde 3-phosphate + dihydroxyacetone phosphate [RHEA:14729]
  Cofactors: Zn(2+)
Step 4 of 4: Fructose-bisphosphate aldolase class 1, gene fda (SAS2491), UniProt Q6G670, EC 4.1.2.13
  beta-D-fructose 1,6-bisphosphate = D-glyceraldehyde 3-phosphate + dihydroxyacetone phosphate [RHEA:14729]
  Evidence for the pathway: by sequence model

Sub-pathway: D-glyceraldehyde 3-phosphate from glycerone phosphate
Step 1 of 1: Triosephosphate isomerase, gene tpiA (SAS0740), UniProt Q6GB56, EC 5.3.1.1
  D-glyceraldehyde 3-phosphate = dihydroxyacetone phosphate [RHEA:18585]
  Location: Cytoplasm
  Function: Involved in the gluconeogenesis. Catalyzes stereospecifically the conversion of dihydroxyacetone phosphate (DHAP) to D-glyceraldehyde-3-phosphate (G3P).
  Evidence for the pathway: by sequence model

Sub-pathway: pyruvate from D-glyceraldehyde 3-phosphate
Step 1 of 5: Glyceraldehyde-3-phosphate dehydrogenase 1, gene gapA1 (SAS0738), UniProt Q6GB58, EC 1.2.1.12
  D-glyceraldehyde 3-phosphate + phosphate + NAD(+) = (2R)-3-phospho-glyceroyl phosphate + NADH + H(+) [RHEA:10300]
  Location: Cytoplasm
  Evidence for the pathway: curator inference
Step 1 of 5: Glyceraldehyde-3-phosphate dehydrogenase 2, gene gapA2 (SAS1615), UniProt Q6G8N9, EC 1.2.1.12
  D-glyceraldehyde 3-phosphate + phosphate + NAD(+) = (2R)-3-phospho-glyceroyl phosphate + NADH + H(+) [RHEA:10300]
  Location: Cytoplasm
  Function: Catalyzes the oxidative phosphorylation of glyceraldehyde 3-phosphate (G3P) to 1,3-bisphosphoglycerate (BPG) using the cofactor NAD. The first reaction step involves the formation of a hemiacetal intermediate between G3P and a cysteine residue, and this hemiacetal intermediate is then oxidized to a thioester, with concomitant reduction of NAD to NADH. The reduced NADH is then exchanged with the second NAD, and the thioester is attacked by a nucleophilic inorganic phosphate to produce BPG.
  Evidence for the pathway: curator inference
Step 2 of 5: Phosphoglycerate kinase, gene pgk (SAS0739), UniProt Q6GB57, EC 2.7.2.3
  (2R)-3-phosphoglycerate + ATP = (2R)-3-phospho-glyceroyl phosphate + ADP [RHEA:14801]
  Location: Cytoplasm
  Evidence for the pathway: by sequence model
Step 3 of 5: 2,3-bisphosphoglycerate-dependent phosphoglycerate mutase, gene gpmA (SAS2307), UniProt Q6G6Q5, EC 5.4.2.11
  (2R)-2-phosphoglycerate = (2R)-3-phosphoglycerate [RHEA:15901]
  Evidence for the pathway: by sequence model
Step 3 of 5: 2,3-bisphosphoglycerate-independent phosphoglycerate mutase, gene gpmI (SAS0741), UniProt Q6GB55, EC 5.4.2.12
  (2R)-2-phosphoglycerate = (2R)-3-phosphoglycerate [RHEA:15901]
  Cofactors: Mn(2+)
  Function: Catalyzes the interconversion of 2-phosphoglycerate and 3-phosphoglycerate.
  Evidence for the pathway: by sequence model
Step 4 of 5: Enolase, gene eno (SAS0742), UniProt Q6GB54, EC 4.2.1.11
  (2R)-2-phosphoglycerate = phosphoenolpyruvate + H2O [RHEA:10164]
  Cofactors: Mg(2+)
  Location: Cytoplasm. Secreted. Cell surface
  Function: Catalyzes the reversible conversion of 2-phosphoglycerate (2-PG) into phosphoenolpyruvate (PEP). It is essential for the degradation of carbohydrates via glycolysis.
  Evidence for the pathway: by sequence model
Step 5 of 5: Pyruvate kinase, gene pyk (SAS1625), UniProt Q6G8M9, EC 2.7.1.40
  pyruvate + ATP = phosphoenolpyruvate + ADP + H(+) [RHEA:18157]
  Cofactors: Mg(2+), K(+)

Pathway: glycolysis (carbohydrate degradation) in Staphylococcus aureus (strain MSSA476).
